Enzyme: omega-hydroxy-beta-dihydromenaquinone-9 sulfotransferase
EC 2.8.2.40
Class: Transferases > Transferring sulfur-containing groups > Sulfotransferases
Systematic name: 3'-phosphoadenylyl-sulfate:omega-hydroxy-beta-dihydromenaquinone-9 sulfotransferase
Also called: stf3 (gene name)

Reaction
- 3'-phosphoadenylyl sulfate + omega-hydroxy-beta-dihydromenaquinone-9 = adenosine 3',5'-bisphosphate + omega-sulfo-beta-dihydromenaquinone-9

Reactions in KEGG
- 3'-Phosphoadenylyl sulfate + omega-Hydroxy-beta-dihydromenaquinone-9 <=> Adenosine 3',5'-bisphosphate + omega-Sulfo-beta-dihydromenaquinone-9 (R12794)

Substrates
- 3'-phosphoadenylyl sulfate; omega-hydroxy-beta-dihydromenaquinone-9

Products
- adenosine 3',5'-bisphosphate; omega-sulfo-beta-dihydromenaquinone-9

Comment
- The enzyme catalyses the last step in the production of omega-sulfo-beta-dihydromenaquinone-9 by members of the Mycobacterium tuberculosis complex.

Orthologs
- omega-hydroxy-beta-dihydromenaquinone-9 sulfotransferase (stf3, K22905)

History
- EC 2.8.2.40 created 2021

References
- Mougous JD et al. A sulfated metabolite produced by stf3 negatively regulates the virulence of Mycobacterium tuberculosis. Proc Natl Acad Sci U S A 103:4258-63 (2006) PMID:16537518
- Holsclaw CM et al. Structural characterization of a novel sulfated menaquinone produced by stf3 from Mycobacterium tuberculosis. ACS Chem Biol 3:619-24 (2008) PMID:18928249
